EC 1.1.1.62: 17beta-estradiol 17-dehydrogenase

Other names: 17beta-estradiol dehydrogenase; 17beta-HSD; 17beta-hydroxysteroid dehydrogenase; 20alpha-hydroxysteroid dehydrogenase; estrogen 17-oxidoreductase
Class: Oxidoreductases (EC 1.-.-.-) > Acting on the CH-OH group of donors (EC 1.1.-.-) > With NAD(+) or NADP(+) as acceptor (EC 1.1.1.-)
Reaction catalysed:
- 17beta-estradiol + NAD(+) = estrone + NADH + H(+)
- 17beta-estradiol + NADP(+) = estrone + NADPH + H(+)
Rhea reactions: 17beta-estradiol + NAD(+) = estrone + NADH + H(+) (RHEA:24612); 17beta-estradiol + NADP(+) = estrone + NADPH + H(+) (RHEA:24616)
Comments:
- The enzyme oxidizes or reduces the hydroxy/keto group on C17 of estrogens and androgens in mammals and regulates the biological potency of these steroids.
- The mammalian enzyme is bifunctional and also catalyzes EC 1.1.1.270.
- The enzyme also acts on (S)-20-hydroxypregn-4-en-3-one and related compounds, oxidizing the (S)-20-group, but unlike EC 1.1.1.149, it is Si-specific with respect to NAD(P)(+).
Pathways recorded on its proteins:
- Steroid biosynthesis; estrogen biosynthesis (28)
- Lipid metabolism; fatty acid biosynthesis (17)
- Steroid metabolism (16)
- Lipid metabolism; mitochondrial fatty acid beta-oxidation (5)
- Amino-acid degradation; L-isoleucine degradation (4)
- Lipid metabolism; fatty acid beta-oxidation (4)
- Lipid metabolism; bile acid biosynthesis (4)
- Hormone biosynthesis; testosterone biosynthesis (3)
- Steroid biosynthesis; zymosterol biosynthesis; zymosterol from lanosterol (3)

Swiss-Prot proteins (66 in 19 organisms):
- Anas platyrhynchos (Mallard) (Anas boschas): HSD17B12 (O57314)
- Bos taurus (Bovine): AKR1C3 (P05980), AKR1C4 (P52898), HSD17B12 (Q5E9H7), DHRS11 (Q3ZBV9), HSD17B6 (Q3T001), HSD17B10 (O02691)
- Callithrix jacchus (White-tufted-ear marmoset) (Simia Jacchus): HSD17B8 (Q9GME3)
- Canis lupus familiaris (Dog) (Canis familiaris): HSD17B8 (Q5TJF5)
- Danio rerio (Zebrafish) (Brachydanio rerio): hsd17b12a (Q6P3L6), hsd17b12b (Q6QA33)
- Drosophila melanogaster (Fruit fly): scu (O18404)
- Gallus gallus (Chicken): DHRS11 (Q71R50)
- Homo sapiens (Human): AKR1C1 (Q04828), AKR1C2 (P52895), AKR1C3 (P42330), AKR1C4 (P17516), HSD17B11 (Q8NBQ5), HSD17B12 (Q53GQ0), HSD17B13 (Q7Z5P4), HSD17B1 (P14061), HSD17B2 (P37059), HSD17B3 (P37058), HSD17B7 (P56937), HSD17B8 (Q92506), DHRS11 (Q6UWP2), HSD17B6 (O14756), HSD17B10 (Q99714)
- Macaca fascicularis (Crab-eating macaque) (Cynomolgus monkey): AKR1C1 (Q95JH7), AKR1C4 (Q95JH5), HSD17B11 (Q4JK73), HSD17B12 (Q4R5G7)
- Macaca fuscata fuscata (Japanese macaque): AKR1C1 (Q95JH6), AKR1C4 (Q95JH4)
- Mus musculus (Mouse): Hsd17b11 (Q9EQ06), Hsd17b12 (O70503), Hsd17b13 (Q8VCR2), Hsd17b1 (P51656), Hsd17b2 (P51658), Hsd17b3 (P70385), Hsd17b7 (O88736), Hsd17b8 (P50171), Dhrs11 (Q3U0B3), Hsd17b6 (Q9R092), Hsd17b10 (O08756)
- Pan troglodytes (Chimpanzee): HSD17B1 (Q1WNP0)
- Pinus massoniana (Chinese red pine): A0A140FAN3
- Pongo abelii (Sumatran orangutan) (Pongo pygmaeus abelii): AKR1C1 (Q5REQ0), AKR1C3 (Q5R7C9), HSD17B11 (Q5NVG2)
- Rattus norvegicus (Rat): Hsd17b11 (Q6AYS8), Hsd17b12 (Q6P7R8), Hsd17b13 (Q5M875), Hsd17b1 (P51657), Hsd17b2 (Q62730), Hsd17b3 (O54939), Hsd17b7 (Q62904), Hsd17b8 (Q6MGB5), Hsd17b6 (O54753), Hsd17b10 (O70351)
- Sesamum indicum (Oriental sesame) (Sesamum orientale): SOP2 (Q93W57), SOP3 (Q8LKV5)
- Sus scrofa (Pig): HSD17B8 (Q9XT00)
- Xenopus laevis (African clawed frog): hsd17b12-a (Q5XG41), hsd17b12-b (Q8AVY8)
- Xenopus tropicalis (Western clawed frog) (Silurana tropicalis): hsd17b12 (Q28IU1)
